Organism: Homo sapiens

Complexes listed under this subunit:
1. [this subunit] x2 [PDB; PDB:4ge2, PDB:4ge5, PDB:4ge6, PDB:2pa5]

Subunit: PTPN9